EC 2.7.9.2, pyruvate, water dikinase (SABIO-RK enzyme)
Other names: phosphoenolpyruvic synthase; ATP:pyruvate, water phosphotransferase; phosphoenolpyruvate synthase; pyruvate-water dikinase (phosphorylating); PEP synthetase; phosphoenolpyruvate synthase; phoephoenolpyruvate synthetase; phosphopyruvate synthetase
Class: Transferases > Transferring phosphorous-containing groups > Phosphotransferases with paired acceptors

Reactions measured:
- Pyruvate + ATP + H2O <-> Phosphoenolpyruvate + Phosphate + AMP
- Mn2+ + PEP synthetase <-> Enzyme-ligand complex